Vanadates
Homo sapiens, Comparative Toxicogenomics Database, MeSH D014638

Vanadates results in increased expression of mRNA:
- ABCD1, ABCG2, ABI3BP, ABLIM1, ABLIM3, ABTB3, ACSF2, ACTA2, ACTG2, ADA, ADAM12, ADAM17, ADAM32, ADAMTS12, ADAMTS16, ADAMTSL1, ADCY7, ADCY9, ADGRB2, ADGRG1, ADGRL2, AFAP1, AHNAK2, ALDH1A3, ALKBH2, ANKRA2, ANTXR2, AOX1, AP3B1, APBB2, ARB2A, AREG, ARHGAP18, ARHGEF28, ARL15, ARL4C, ARRDC3, ARSB, ARSJ, ARSK, ASAP2, ATG10, ATL1, ATOSB, ATP10D, ATP2B4, ATP6AP2, ATXN1, BACE1, BACH2, BAMBI, BBS2, BHLHE41, HDIP1, C1GALT1, C21orf91, CA12, CA9, CACNG4, CAMK1G, CAMK2D, CASK, CAST, CCDC92, CCIN, CCL26, CCNG2, CD109, CD200, CD24, CDCP1, CDH10, CDH13, CDH18, CDH4, CDK15, CDK7, CENPH, CENPK, CEP85L, CERT1, CES2, CFAP20DC, CFDP1, CHD9, CHST11, CHST15, CIART, CKLF, CLCA2, CLMP, CLN5, CLN8, CMKLR2, CNEP1R1, CNIH2, COG4, COL4A5, COL5A2, CORO2B, COXFA4L3, CPA4, CPEB2, CPED1, CPNE2, CRISPLD2, CRYZ, CSRP1, CUZD1, CXorf38, CYLD, CYP1B1, CYRIA, DAB2, DACT1, DDIT4, DDX3Y, DERA, DGAT1, DGKA, DHRS3, DNAJC12, DNASE1L1, DNER, DNMBP, DOCK4, DPF3, DPYSL2, DUSP16, DUSP4, DUSP5, DYNLT3, DYSF, ECM1, EDA2R, EDIL3, EHD3, EIF1AY, EMP1, ENC1, ENPP2, EPAS1, EPGN, EPHB2, EPS8, EPSTI1, ERAP1, EREG, ETHE1, ETV1 (PMID 22714537)
- EVI2A, EYA1, EYA4, F2R, F2RL2, FAM20C, FBXL16, FBXL2, FBXO32, FCHO2, FHDC1, FHOD1, FIGN, FLNB, FLVCR2, FMN1, FMR1, FN1, FNIP2, FOXD1, FRMD4A, FSCN1, FTO, FUOM, FZD7, G0S2, GABRA3, GABRB2, GALNT10, GALNT12, GALNT5, GATA3, GCNT1, GEM, GFM2, GFOD2, GFUS, GLI3, GLIS3, GLRX, GLT8D2, GLYATL2, GNG2, GNG4, GNPTAB, GPAA1, GPAT3, GPC2, GPR137C, GPR39, GPT2, GPX3, GSTA1, GSTA2, GSTO1, GTF3A, GXYLT2, GYPC, HACD1, HDAC9, HEXB, HIBADH, HLF, HMGB3P24, HMOX2, HOMER2, HOXB2, HOXB3, HOXB7, HOXC13, HPCAL1, HSPG2, HTRA1, HYI, ID1, IDH2, IDS, IFNE, IGFBP6, IGFBP7, IKZF2, IL1R1, IL31RA, INHBA, INHBB, INPP4B, IRX2, ITFG1, ITGA2, ITGA5, ITGA6, ITGB3, ITGB5, ITGBL1, ITPRIP, JAG1, JARID2, JAZF1, ANOS1, KCNG1, KCNK2, KCNMA1, KCTD1, KCTD4, KDM5D, KIAA1217, KIF13A, KIFC3, KIT, KITLG, KLF11, KLF12, KRT17, KRT81, L1CAM, L3HYPDH, LAMB1, LAMB3, LAMC1, LAMC2, LCP1, LDB2, LDOC1, LETM2, LGR4, LHFPL2, LHFPL6, LIAS, LINC00312, LINC00670, LINC01116, LMCD1, LOX, LOXL1, LOXL2, LPCAT2, LRIG1, LRP1, LRRC15, LTBP1, LTBP2, LTBP3, LURAP1L, LY6K, LYSMD3, MAMLD1, MAP1B, MAPKAPK3, MARVELD2, MBLAC2 (PMID 22714537)
- MEDAG, MEG3, MEIS1, MGAM, MID1, MID1IP1, MIR31HG, MLLT11, MLPH, MMP1, MMP14, MMP16, MMP2, MMP24, MMP3, MOXD1, MPP1, MPP4, MR1, MSH3, MSLN, MTM1, MTMR1, MTMR11, MVP, MYO10, MYOCD, NAPEPLD, NAV1, NAV3, NCAM2, NCF2, NCKAP5, NDUFB10, NDUFS4, NEGR1, NET1, NETO2, NFASC, NIPAL3, NME4, NOVA1, NR2F1, NREP, NRG1, NRIP1, NRP1, NRP2, NTF3, NTM, NTN4, OGFOD1, OLFML2B, OPHN1, OPN3, OR2L8, ORAI3, ORC6, OSBPL6, OSTF1, OTUB2, P4HA2, PAG1, PAMR1, PAPPA, PAPSS1, PAQR8, PARP3, PARP8, PBX1, PCBP4, PCDH10, PCNX4, PDE1C, PDE7B, PDGFC, PDLIM5, PDLIM7, PER2, PER3, PHKB, PHLDA1, PHLDA3, PID1, PIK3R1, PIK3R3, PIP4P2, PKD1L1-AS1, PKIA, PKMYT1, PLAT, PLCE1, PLEKHA2, PLEKHG4, PLIN2, PLP1, PLPP4, PMEPA1, PNPLA3, POLD4, PORCN, PLPP1, PPFIBP1, PPP1R3C, PRAG1, PRICKLE1, PRICKLE2, PRKAB2, PRKAG2, PRKCA, PRKY, PROCR, PSD3, PTCD2, PTGER2, PTGFR, PTPN21, PTPN22, PTPRE, PTPRG, PTPRS, PXYLP1, RAB27B, RAD17, RARB, RASA1, RASAL2, RASGRP3, RBMS2, RFESD, RGL1, RGL2, RGS4, RHBDF1, RIOK2, RIPK4, RIPOR1, RNASEH1, RNF182, ROR1, RPL7AP45, RPS27L, RPS4Y1, RPS4Y2, RPS6KA2, RSPRY1, RTKN, RUNX2, S100A11, S100A16 (PMID 22714537)
- S100A2, S1PR1, SATB2, SCAMP1, SCD5, SCN9A, SEMA3A, SEMA3B, SEMA3C, SEMA3F, SEMA7A, SERINC5, SERPINB2, SERPINB7, SERPINE2, SETBP1, SFRP1, SFXN3, SH3BP5, SH3D19, SH3RF2, SH3TC2, SHARPIN, SHCBP1, SHISA2, SIPA1L1, SIPA1L2, SKIC3, SLC12A4, SLC16A2, SLC25A30, SLC25A37, SLC2A14, SLC2A3, SLC33A2, SLC37A2, SLC38A4, SLC38A9, SLC4A4, SLC8A1, SLIT3, SLITRK6, SMIM14, SMIM15, SMYD3, SNAI2, SNAP25, SNCA, SNORD114-3, SNORD116-1, SNORD116-11, SNORD116-13, SNORD116-22, SNORD116-23, SNORD116-24, SNORD116-27, SNORD116-29, SNORD116-6, SNORD13, SOX9, SPANXN3, SPOCD1, SPOCK1, SPRY2, SPTLC3, SREK1IP1, SRGAP1, SRPX, SRPX2, SSPN, ST3GAL5, STC1, STC2, STEAP3, STK17A, STN1, STX1B, SUSD5, SYNC, SYTL2, SYTL3, TANC2, TAOK3, TBCK, TBX3, TENT5A, TES, TFPI, TGFA, TGFB1I1, TGFBI, TGFBR2, TGFBR3, THOC6, THRB, THSD1, THSD4, TK2, TLL1, TLN2, TLR6, TM4SF1, TMEM117, TMEM14A, TMEM156, TMEM167A, TMEM171, TMEM47, TMOD2, TMPRSS15, TNC, TNFRSF10D, TNIK, TOX2, TRIB2, TSC22D1, TSHZ2, TSPAN15, TSPAN5, TTLL7, TUB, TUBA1A, LRRC74BNL, TXLNGY, TXNL4B, UBL3, UPP1, USP25, USP9X, USP9Y, UTY, VASN, VDR, VEGFA, VLDLR, VSTM4, WDR41, WNT5A, WSB2, XPNPEP1, XRCC4, ZFHX3, ZFP90, ZFY, ZNF132, ZNF239, ZNF280B, ZNF300, ZNF311, ZNF34 (PMID 22714537)
- ZNF362, ZNF365, ZNF385A, ZNF608, ZNF623, ZNF730, ZNF827, ZSWIM6 (PMID 22714537)
- CSF2, CXCL10, IL10, IL13, IL1B (PMID 27427241)
- PFKFB3, SLC2A1 (PMID 15297373)
- CXCL2 (PMID 10718115)
- PGR (PMID 12746304)

Vanadates results in decreased expression of mRNA:
- AARSD1, AASS, AATF, ABCA5, ABITRAM, ACTC1, ADARB1, ADGRG6, AGMAT, AK9, ALDH2, ALDH5A1, ALG2, ANGPTL2, ANKRD6, ANO4, APBA2, APOBEC3G, APOL1, APOL2, APOL6, ARFGEF3, ARHGAP20, ARHGAP23, ARHGAP28, ARL17A, ARNT2, ARSD, ASRGL1, ASS1, ATAD5, ATF7IP2, ATP11C, ATP6V0A4, ATXN7L3, AUH, B3GALNT1, BCL2L11, BECN1, BIRC3, BKGD, BRCA1, BTBD8, C1GALT1C1L, C1orf198, C2CD3, C5, CAB39L, CACHD1, CAMK2B, CARD11, CASC3, CASP4, CAVIN1, CCDC112, CCDC3, CCDC43, COA3, CCDC69, CCDC8, CCDC88C, CCL2, CCN3, CCNA1, CDC26, CDH6, CDK12, CDK5R1, CDK5RAP2, CDON, CEBPD, CHD7, CHN1, CHORDC1, CHRNB1, CLIC3, CLYBL, CMTM8, CNDP2, CNNM1, CNP, CNTRL, COASY, COL1A1, CORO2A, COX15, CPLANE1, CPPED1, CRACR2A, CRLF3, CTSV, CUTC, CXCL5, CYBA, CYSTM1, DBF4B, DCAKD, DCDC2, DDX52, DEPDC1, DHCR7, DHRS11, DHX8, DIO2, DIP2C, DLGAP1-AS1, DNAH11, DNAJC7, DPP7, DPY19L2P1, DRC11, DRC4, DSC2, DSC3, E2F5, EAF2, ECPAS, EEIG2, EFNA1, EID3, EIF4E3, ELOVL2, ELOVL7, EML5, ENPP4, EPB41, EPCAM, EPHX4, EPN2, ERCC6L2, ERO1B, ERP44, ERV3-1, ESF1, ESYT3, EXOC6, EXPH5, EZH1, FABP5, FAM110B, FAM124A, FAM135A, FAM13A, FAM221A, TSLIG3B, FANCA, FAR2, FASTKD3, FERMT1, FEZ1 (PMID 22714537)
- FGD4, FKTN, FLOT2, FLT1, FMN2, FXN, FZD3, FZD6, GABARAPL1, GAL, GALNT1, GALNT14, GALNT6, GAN, GAPVD1, GARNL3, GBGT1, GCA, GFOD3P, GK5, GKAP1, GLDC, GLUL, GNAL, GOLM1, GOSR2, GPNMB, GPR160, GPR21, GPRASP2, GPX7, GRN, GSTM1, GTF3C5, GULP1, GYG2, H4C16, HERC5, HOXA2, HSDL2, HYKK, HYLS1, ICAM1, ICOSLG, IFI35, IFIH1, IFITM1, IFT20, IFT56, IFT80, ILF3-DT, INSR, IQCB1, IRAK1BP1, IRAK3, ISYNA1, ITGA4, ITGA9, JPX, KAT2A, KCNK5, KCNMB4, KCNQ5, KDM7A, KHK, KIAA1958, KIF18B, KIF20B, KIF3A, KIF5C, KLHL11, KRT10-AS1, KRT7, KYAT1, LAMA1, LAMP3, LGALSL, LGI2, LHX9, LIG3, LINC00665, LINC00910, LMF1, LPCAT1, LRRC34, LRRC37A4P, LRRC61, LRRC8B, M1AP, MAL2, MANSC1, MAP3K21, MAP7D2, MARK1, MCF2L2, MCOLN2, MCOLN3, MED1, MED11, MED12L, MED24, MERTK, MGAT4A, MID2, MIPOL1, MIR17HG, MIR503HG, MIR600HG, MKX, MLX, MNS1, MOCOS, MPHOSPH6, MPP7, MRPL45, MRPL50, MRPS30, MRRF, MT1A, MT1F, MTARC1, MTMR8, MTRR, MVB12B, MYEF2, MYO1D, MYO5C, NAA35, NBR1, NBR2, NCAM1, NFIA, NFKBIB, NFRKB, NID1, NIPA1, NIPAL4, NIPSNAP3B, NKIRAS2, NLE1, NMD3, NMI, NMT1, NOL8, NOX5, NPR2, NR3C2, NSRP1, NSUN7, NT5C3B (PMID 22714537)
- NUAK1, NUDCD1, NUP210, ODAD2, OLR1, OXR1, P2RX5, PABIR1, PAIP2B, PARD3B, PARGP1, PARP12, PARP14, PARVB, PARVG, PAX6, PAX9, PCDHB12, PCDHB15, PCDHB18P, PCDHB8, PCMTD1, PHKA1, PHOSPHO2, PIGN, PIGS, PIMREG, PLA2R1, PLBD1, PLCB4, PLCG2, PLCXD1, PLEKHM1, PLSCR1, PLSCR4, PLTP, PODN, PODXL2, POMT1, PPIP5K1, PPM1E, PPME1, PPP1R9A, PPP4R4, PRKCH, PRKX, PRPS2, PRTG, PSAT1, PSMB3, PSMC3IP, PSMD11, PSMD3, PSME3, PTAR1, PTER, PTGR1, PTPN2, PTPN3, PYCARD, PYGO1, RAB3IP, RALBP1, RALGPS1, RASGRF1, RASGRP1, RASSF2, RAVER2, RB1CC1, RBP7, RBPMS2, RDM1, RETREG3, RGS7BP, RHEBL1, RHOT1, RIDA, RMI1, RNF13, RNF180, RNF20, RPSA2, RPUSD4, RRAGD, RRP12, RSKR, SAA1, SC5D, SCARNA7, SCML1, SCML2, SDHAF3, SDR42E1, SEC62, SEH1L, SELENBP1, SELENOM, SEMA4D, SERPINB9P1, SERTAD4, SHE, SHPRH, SIAE, SIAH3, SIM2, SIMC1, SKAP2, SKIL, SLAIN1, SLC10A5, SLC12A7, SLC16A10, SLC25A21, SLC25A6, SLC25A6P2, SLC27A2, SLC35D2, SLC37A1, SLC40A1, SLC43A1, SLC43A2, SLC47A1, SLCO4A1, SLFN11, SLFN12, SLFN13, SMARCE1, SMC2, SMC5, SMCO4, SMO, SNORA21, SNORD14E, SNORD36B, SNORD42A, SNORD42B, SNORD4B, SNX10, SORD, SPA17, SPAG5, SQLE, SREBF2, SRSF8, SSTR1, STARD3, STARD4, STAT3, STAT5A, STAT5B (PMID 22714537)
- STK33, STOX1, STOX2, STRBP, SULF1, SUSD1, SUSD3, SVIP, SYDE2, SYNGR2, SYNRG, TAF15, TAF4B, TBX20, TCF4, TDRD7, TDRKH, TENM2, TFAP2C, THOC1, TLCD1, TLCD4, TMEM38B, TMEM52B, TMEM62, TMEM71, TMEM97, TMEM98, TMUB2, TNFAIP2, TNFAIP3, TNFRSF11B, TNFRSF9, TOP2A, TOX, TPD52, TRIM14, TRIM36, TRIM59, TRMT10A, TRPC3, TSC1, TSPAN33, TSR2, TST, TTC12, TTC28, UBXN2B, UCA1, UCP2, UPF3B, URM1, USP18, UTP6, VAMP8, VPS13A, VXN, WDR17, WDR73, WNK4, WT1, XAF1, XRN1, YIPF6, YPEL1, ZBED10P, ZBTB10, ZBTB20, ZBTB44, ZC3H12B, ZC4H2, ZCCHC14, ZDHHC21, ZFAND1, ZFAND4, ZNF114, ZNF117, ZNF137P, ZNF138, ZNF214, ZNF253, ZNF254, ZNF273, ZNF320, ZNF321P, ZNF347, ZNF429, ZNF43, ZNF430, ZNF431, ZNF470, ZNF483, ZNF484, ZNF492, ZNF493, ZNF506, ZNF510, ZNF518B, ZNF528, ZNF542P, ZNF556, ZNF572, ZNF641, ZNF66, ZNF671, ZNF677, ZNF678, ZNF681, ZNF699, ZNF701, ZNF702P, ZNF708, ZNF714, ZNF726, ZNF737, ZNF770, ZNF788P, ZNF844, ZNF876P, ZNF90, ZNF93, ZNF962P, ZNHIT3 (PMID 22714537)
- FLG, KRT1, KRT10, LORICRIN, PSORS1C2 (PMID 9219563)
- CXCL8, IL6 (PMID 27427241)
- DUOX1 (PMID 29031483)
- ESR1 (PMID 12746304)
- IVL (PMID 20006635)

Vanadates results in decreased activity of protein:
- CA1, CA2, CA4, CA5A, CA9 (PMID 15664814)
- ABCB1 (PMID 2900677)
- ENPP7 (PMID 12885774)
- PTPN1 (PMID 15924436)

Vanadates results in decreased expression of protein:
- BCL2, CASP1, FASLG (PMID 30407648)
- MMP2, PTK2 (PMID 10569804)
- ESR1 (PMID 12746304)
- IVL (PMID 7848924)

Vanadates results in increased phosphorylation of protein:
- IQGAP1, IQGAP2 (PMID 33087447)
- ACACA (PMID 15297373)
- PTEN (PMID 19377290)
- STAT3 (PMID 17028263)

Vanadates results in increased expression of protein:
- CXCL2 (PMID 10718115)
- FOSL1 (PMID 20006635)
- HIF1A (PMID 16678800)
- HRAS (PMID 19167484)
- PGR (PMID 12746304)

Vanadates affects the expression of protein:
- BAX, CASP9 (PMID 30407648)

Vanadates affects the activity of protein:
- CYP1A1, CYP3A4 (PMID 33164849)

Vanadates results in increased activity of protein:
- ESR1 (PMID 12746304)
- ILF3 (PMID 10623810)

Vanadates analog results in increased phosphorylation of protein mutant form:
- ALK (PMID 19503098)

Vanadates results in decreased cleavage of protein:
- CASP3 (PMID 30407648)

Vanadates results in decreased expression of protein modified form:
- H2AX (PMID 33164849)

Vanadates results in decreased hydroxylation of protein:
- HIF1A (PMID 19074761)

Vanadates results in increased stability of protein:
- HIF1A (PMID 19074761)

Vanadates results in decreased uptake of protein:
- TF (PMID 16563724)

Vanadates results in increased expression of mRNA alternative form:
- VEGFA (PMID 15297373)

Vanadates results in increased secretion of protein:
- VEGFA (PMID 15297373)

Interactions in context:
- ABCC1 protein mutant form results in decreased susceptibility to Vanadates (PMID 18336795)
- Vanadates inhibits the reaction [ABCC1 protein results in increased export of 2',7'-bis-(carboxypropyl)-5(6)-carboxyfluorescein] (PMID 16101123)
- Vanadates promotes the reaction [Adenosine Diphosphate binds to ABCC1 protein] (PMID 18336795)
- Vanadates results in decreased activity of [ABCG5 protein binds to ABCG8 protein] (PMID 17055487)
- AKT1 protein affects the reaction [Vanadates inhibits the reaction [chromium hexavalent ion affects the localization of CDKN1B protein]] (PMID 19377290)
- AKT1 protein affects the reaction [Vanadates inhibits the reaction [chromium hexavalent ion affects the localization of RB1 protein]] (PMID 19377290)
- AKT1 protein results in increased susceptibility to Vanadates (PMID 19377290)
- Vanadates inhibits the reaction [chromium hexavalent ion results in decreased phosphorylation of and results in decreased activity of AKT1 protein] (PMID 19377290)
- Vanadates inhibits the reaction [Deferoxamine results in increased activity of CASP3 protein] (PMID 16374551)
- Vanadates inhibits the reaction [Deferoxamine results in increased activity of CASP8 protein] (PMID 16374551)
- CAT protein inhibits the reaction [Vanadates results in increased expression of HIF1A protein] (PMID 16678800)
- Vanadates inhibits the reaction [chromium hexavalent ion results in decreased expression of and affects the localization of CDKN1B protein] (PMID 19377290)
- Acetylcysteine inhibits the reaction [Vanadates results in increased expression of CXCL2 mRNA] (PMID 10718115)
- Reactive Oxygen Species affects the reaction [Vanadates results in increased expression of CXCL2 mRNA] (PMID 10718115)
- Vanadates inhibits the reaction [Aflatoxin B1 results in increased activity of CYP3A4 protein] (PMID 33164849)
- Vanadates promotes the reaction [IFNG protein results in increased expression of DUOX2 mRNA] (PMID 29031483)
- Vanadates promotes the reaction [IL4 protein results in increased expression of DUOX2 mRNA] (PMID 29031483)
- Vanadates inhibits the reaction [DUSP23 protein results in decreased phosphorylation of nitrophenylphosphate] (PMID 15147733)
- Vanadates inhibits the reaction [andrographolide inhibits the reaction [cobaltous chloride results in increased expression of EDN1 mRNA]] (PMID 29165873)
- Vanadates inhibits the reaction [andrographolide inhibits the reaction [cobaltous chloride results in increased expression of EDN1 protein]] (PMID 29165873)
- ESR1 protein affects the susceptibility to Vanadates (PMID 12746304)
- Estradiol promotes the reaction [Vanadates results in decreased expression of ESR1 protein] (PMID 12746304)
- Vanadates inhibits the reaction [Estradiol binds to ESR1 protein] (PMID 12746304)
- Vanadates promotes the reaction [Estradiol results in decreased expression of ESR1 protein] (PMID 12746304)
- Vanadates inhibits the reaction [tetrathiomolybdate inhibits the reaction [FGF2 protein results in increased phosphorylation of MAPK1 protein]] (PMID 18480265)
- Vanadates inhibits the reaction [tetrathiomolybdate inhibits the reaction [FGF2 protein results in increased phosphorylation of MAPK3 protein]] (PMID 18480265)
- Vanadates inhibits the reaction [[tetrathiomolybdate results in decreased activity of SOD1 protein] inhibits the reaction [FGF2 protein results in increased phosphorylation of MAPK1 protein]] (PMID 18480265)
- Vanadates inhibits the reaction [[tetrathiomolybdate results in decreased activity of SOD1 protein] inhibits the reaction [FGF2 protein results in increased phosphorylation of MAPK3 protein]] (PMID 18480265)
- Ascorbic Acid inhibits the reaction [Vanadates results in decreased hydroxylation of HIF1A protein] (PMID 19074761)
- Ascorbic Acid inhibits the reaction [Vanadates results in increased stability of HIF1A protein] (PMID 19074761)
- Glutathione inhibits the reaction [Vanadates results in increased expression of HIF1A protein] (PMID 16678800)
- PRKAA1 protein affects the reaction [Vanadates results in increased expression of HIF1A protein] (PMID 16678800)
- Vanadates inhibits the reaction [andrographolide inhibits the reaction [cobaltous chloride results in increased expression of HIF1A mRNA]] (PMID 29165873)
- Vanadates inhibits the reaction [andrographolide inhibits the reaction [cobaltous chloride results in increased expression of HIF1A protein]] (PMID 29165873)
- Vanadates results in increased expression of and results in increased activity of HIF1A protein (PMID 15297373)
- HRAS protein mutant form results in increased susceptibility to Vanadates (PMID 19167484)
- HRAS protein results in decreased susceptibility to Vanadates (PMID 19167484)
- Calcium affects the reaction [Vanadates results in increased activity of ILF3 protein] (PMID 10623810)
- Vanadates inhibits the reaction [Asbestos, Crocidolite results in decreased phosphorylation of MAPK14 protein] (PMID 17507666)
- Vanadates inhibits the reaction [Deferoxamine results in increased cleavage of MCL1 protein] (PMID 16374551)
- Vanadates inhibits the reaction [Tetradecanoylphorbol Acetate results in increased expression of MMP2 protein] (PMID 10569804)
- Vanadates inhibits the reaction [Tetradecanoylphorbol Acetate results in increased expression of MMP9 mRNA] (PMID 10569804)
- Vanadates inhibits the reaction [Tetradecanoylphorbol Acetate results in increased expression of MMP9 protein] (PMID 10569804)
- Calcimycin promotes the reaction [[Hydrogen Peroxide co-treated with Vanadates] results in increased expression of MSR1 mRNA alternative form] (PMID 10837497)
- [Hydrogen Peroxide co-treated with Vanadates] results in increased expression of MSR1 mRNA alternative form (PMID 10837497)
- Estradiol promotes the reaction [Vanadates results in increased expression of PGR mRNA] (PMID 12746304)
- Estradiol promotes the reaction [Vanadates results in increased expression of PGR protein] (PMID 12746304)
- Fulvestrant inhibits the reaction [Vanadates results in increased expression of PGR mRNA] (PMID 12746304)
- Fulvestrant inhibits the reaction [Vanadates results in increased expression of PGR protein] (PMID 12746304)
- Vanadates promotes the reaction [Estradiol results in increased expression of PGR mRNA] (PMID 12746304)
- Vanadates promotes the reaction [Estradiol results in increased expression of PGR protein] (PMID 12746304)
- PRKAA1 protein affects the reaction [Vanadates results in increased expression of VEGFA mRNA] (PMID 16678800)
- PRKAA1 protein affects the reaction [Vanadates results in increased secretion of VEGFA protein] (PMID 16678800)
- Vanadates results in increased phosphorylation of and results in increased activity of PRKAA1 protein (PMID 15297373, 16678800)
- [Vanadates results in increased abundance of Vanadium] which results in decreased expression of PTGS1 protein (PMID 25398544)
- Calcimycin promotes the reaction [[Hydrogen Peroxide co-treated with Vanadates] results in increased expression of PTGS2 mRNA alternative form] (PMID 10837497)
- [Hydrogen Peroxide co-treated with Vanadates] results in increased expression of PTGS2 mRNA alternative form (PMID 10837497)
- [N-(2-cyclohexyloxy-4-nitrophenyl)methanesulfonamide co-treated with [Vanadates results in increased abundance of Vanadium]] results in increased expression of PTGS2 protein (PMID 25398544)
- [Vanadates co-treated with Tetradecanoylphorbol Acetate] results in decreased expression of PTK2 protein (PMID 10569804)
- Vanadates inhibits the reaction [Acrolein results in decreased activity of PTPN1 protein] (PMID 17655273)
- Vanadates inhibits the reaction [quinone results in decreased activity of PTPN2 protein] (PMID 31248982)
- Vanadates inhibits the reaction [chromium hexavalent ion affects the localization of RB1 protein] (PMID 19377290)
- Vanadates inhibits the reaction [Hydrogen Peroxide results in increased phosphorylation of RCAN1 protein] (PMID 12927602)
- Butylated Hydroxyanisole inhibits the reaction [Vanadates results in increased phosphorylation of STAT3 protein] (PMID 17028263)
- Vanadates affects the reaction [Resveratrol results in decreased phosphorylation of STAT3 protein] (PMID 27064016)
- Vanadates inhibits the reaction [Resveratrol results in decreased phosphorylation of STAT3 protein] (PMID 26911335)
- Vanadates promotes the reaction [Hydrogen Peroxide affects the localization of STAT3 protein] (PMID 10364193)

Effects on cell and tissue processes:
- Vanadates inhibits the reaction [[BIM 23120 results in increased activity of SSTR2 protein] which results in increased apoptotic process], in Somatotrophs, Tumor Cells, Cultured (PMID 16954443)
- Vanadates results in increased ATP metabolic process, in Liver, Cell Line, Tumor (PMID 33164849)
- Vanadates results in increased ATP metabolic process, in Liver, Cells, Cultured (PMID 33164849)
- Vanadates results in increased ATP metabolic process, in Hep G2 Cells (PMID 33164849)
- [Vanadates results in increased ATP metabolic process] which affects the abundance of Adenosine Triphosphate, in Liver, Cell Line, Tumor (PMID 33164849)
- [Vanadates results in increased ATP metabolic process] which affects the abundance of Adenosine Triphosphate, in Liver, Cells, Cultured (PMID 33164849)
- [Vanadates results in increased ATP metabolic process] which results in decreased abundance of Adenosine Triphosphate, in Hep G2 Cells (PMID 33164849)
- Vanadates results in increased C-5 methylation of cytosine, in Hep G2 Cells (PMID 33164849)
- ginsenoside Rd inhibits the reaction [Vanadates results in decreased cell-cell signaling], in Human Umbilical Vein Endothelial Cells, Cell Line (PMID 11488454)
- ginsenoside Rg3 inhibits the reaction [Vanadates results in decreased cell-cell signaling], in Human Umbilical Vein Endothelial Cells, Cell Line (PMID 11488454)
- Vanadates results in decreased cell-cell signaling, in Human Umbilical Vein Endothelial Cells, Cell Line (PMID 11488454)
- Vanadates results in increased DNA synthesis involved in DNA replication, in Liver, Cell Line, Tumor (PMID 33164849)
- Vanadates results in increased negative regulation of response to DNA damage stimulus, in Liver, Cell Line, Tumor (PMID 33164849)
- [Vanadates results in increased negative regulation of response to DNA damage stimulus] which results in decreased phosphorylation of H2AX protein, in Liver, Cell Line, Tumor (PMID 33164849)
- Vanadates results in increased peptidyl-tyrosine phosphorylation, in Breast, Cell Line, Tumor (PMID 33087447)
- [Vanadates results in increased peptidyl-tyrosine phosphorylation] which results in increased phosphorylation of IQGAP1 protein, in Breast, Cell Line, Tumor (PMID 33087447)
- [Vanadates results in increased peptidyl-tyrosine phosphorylation] which results in increased phosphorylation of IQGAP2 protein, in Breast, Cell Line, Tumor (PMID 33087447)
- Vanadates results in increased positive regulation of apoptotic process, in A549 Cells (PMID 30407648)
- Vanadates results in increased positive regulation of cell population proliferation, in Liver, Cell Line, Tumor (PMID 33164849)
- Vanadates promotes the reaction [Sodium Hydroxide results in increased positive regulation of DNA duplex unwinding], in Liver, Cell Line, Tumor (PMID 33164849)
- Vanadates results in increased positive regulation of epithelial to mesenchymal transition, in Bronchi, Epithelial Cells, Cell Line (PMID 22714537)
- Vanadates results in decreased positive regulation of keratinocyte differentiation, in Keratinocytes, Cell Line (PMID 9219563)
- Vanadates inhibits the reaction [andrographolide inhibits the reaction [cobaltous chloride results in increased positive regulation of p38MAPK cascade]], in Hybrid Cells, Endothelial Cells, Cell Line (PMID 29165873)
- Vanadates results in increased positive regulation of reactive oxygen species biosynthetic process, in A549 Cells (PMID 30407648)
- Vanadates inhibits the reaction [Aflatoxin B1 results in increased positive regulation of response to DNA damage stimulus], in Liver, Cell Line, Tumor (PMID 33164849)
- Vanadates inhibits the reaction [[Aflatoxin B1 results in increased positive regulation of response to DNA damage stimulus] which results in increased phosphorylation of H2AX protein], in Liver, Cell Line, Tumor (PMID 33164849)
- Vanadates promotes the reaction [LIF protein affects positive regulation of tyrosine phosphorylation of STAT protein], in Microvessels, Endothelial Cells, Cells, Cultured (PMID 22366233)
- N-(2-cyclohexyloxy-4-nitrophenyl)methanesulfonamide inhibits the reaction [[[Vanadates results in increased abundance of Vanadium] which results in increased prostaglandin secretion] which results in increased secretion of Dinoprostone], in THP-1 Cells (PMID 25398544)
- [Vanadates results in increased abundance of Vanadium] which results in increased prostaglandin secretion, in THP-1 Cells (PMID 25398544)
- [[Vanadates results in increased abundance of Vanadium] which results in increased prostaglandin secretion] which results in increased secretion of Dinoprostone, in THP-1 Cells (PMID 25398544)
- Vanadates results in increased response to xenobiotic stimulus, in HCT116 Cells (PMID 33974899)
- [Vanadates results in increased response to xenobiotic stimulus] which results in increased uptake of Paclitaxel, in HCT116 Cells (PMID 33974899)
